Pyridoxal 5'-phosphate salvage in Rhodopseudomonas palustris (strain ATCC BAA-98 / CGA009)

Class: Cofactor metabolism

Sub-pathway: pyridoxal 5'-phosphate from pyridoxamine 5'-phosphate
Step 1 of 1: Pyridoxine/pyridoxamine 5'-phosphate oxidase, gene pdxH (RPA1196), UniProt Q6NAI9, EC 1.4.3.5
  pyridoxamine 5'-phosphate + O2 + H2O = pyridoxal 5'-phosphate + H2O2 + NH4(+) [RHEA:15817]
  pyridoxine 5'-phosphate + O2 = pyridoxal 5'-phosphate + H2O2 [RHEA:15149]
  Cofactors: FMN
  Evidence for the pathway: by sequence model

Sub-pathway: pyridoxal 5'-phosphate from pyridoxine 5'-phosphate
Step 1 of 1: Pyridoxine/pyridoxamine 5'-phosphate oxidase, gene pdxH (RPA1196), UniProt Q6NAI9, EC 1.4.3.5
  pyridoxamine 5'-phosphate + O2 + H2O = pyridoxal 5'-phosphate + H2O2 + NH4(+) [RHEA:15817]
  pyridoxine 5'-phosphate + O2 = pyridoxal 5'-phosphate + H2O2 [RHEA:15149]
  Cofactors: FMN
  Function: Catalyzes the oxidation of either pyridoxine 5'-phosphate (PNP) or pyridoxamine 5'-phosphate (PMP) into pyridoxal 5'-phosphate (PLP).
  Evidence for the pathway: by sequence model
